Relations of Homo sapiens 7alpha,25-dihydroxycholesterol in Recon X, through Pathway Commons
Pathway Commons derived these pairs by rule from the database's reactions. Any PMIDs belong to those reactions, and may not test the pair.

7alpha,25-dihydroxycholesterol is produced from 25-hydroxycholesterol [PMID 10588945].